MNXR158843: Signal Peptidase I

Reaction: N(6),N(6),N(6)-trimethyl-L-lysine = Protein N6,N6,N6-trimethyl-L-lysine + H2O
Not balanced or not checked.

The same reaction in each source database:
- BiGG HMR_6978 (Signal Peptidase I): H+ + N6,N6,N6-Trimethyl-L-lysine = H2O H2O + Protein N6,N6,N6-trimethyl-L-lysine
